Dimaprit
Rattus norvegicus, Comparative Toxicogenomics Database, MeSH D017259

Dimaprit results in increased activity of protein:
- Hrh2 (PMID 21276809)

Dimaprit results in increased expression of protein:
- Ntf3 (PMID 21276809)

Interactions in context:
- Dimaprit binds to and results in increased activity of HRH2 protein (PMID 16143415)
- Ranitidine inhibits the reaction [Dimaprit binds to and results in increased activity of HRH2 protein] (PMID 16143415)
- 2-(2-amino-3-methoxyphenyl)-4H-1-benzopyran-4-one inhibits the reaction [Dimaprit results in increased expression of NTF3 protein] (PMID 21276809)
- [methylhistaprodifen co-treated with Dimaprit co-treated with imetit] results in increased expression of NTF3 protein (PMID 21276809)
- [methylhistaprodifen co-treated with Dimaprit] results in increased expression of NTF3 protein (PMID 21276809)
- N-(2-(4-bromocinnamylamino)ethyl)-5-isoquinolinesulfonamide inhibits the reaction [Dimaprit results in increased expression of NTF3 protein] (PMID 21276809)
